L-alanyl-tRNA(Ala) + acetyl-CoA = N-acetyl-L-alanyl-tRNA(Ala) + CoA + H(+)
Rhea reaction RHEA:82083

Left side:
- L-alanyl-tRNA(Ala): GENERIC:9923; reactive part 3'-(L-alanyl)adenylyl group (CHEBI:78497)
- acetyl-CoA [acetyl-CoA(4−)]: CHEBI:57288; formula C23H34N7O17P3S, charge -4; SMILES CC(=O)SCCNC(=O)CCNC(=O)[C@H](O)C(C)(C)COP(=O)([O-])OP(=O)([O-])OC[C@H]1O[C@@H](n2cnc3c(N)ncnc32)[C@H](O)[C@@H]1OP(=O)([O-])[O-]
Right side:
- N-acetyl-L-alanyl-tRNA(Ala): GENERIC:19808; reactive part 3'-(N-acetyl-L-alanyl)adenylyl residue (CHEBI:232074)
- CoA [coenzyme A(4−)]: CHEBI:57287; formula C21H32N7O16P3S, charge -4; SMILES CC(C)(COP(=O)([O-])OP(=O)([O-])OC[C@H]1O[C@@H](n2cnc3c(N)ncnc32)[C@H](O)[C@@H]1OP(=O)([O-])[O-])[C@@H](O)C(=O)NCCC(=O)NCCS
- H(+) [hydron]: CHEBI:15378; formula H, charge 1; SMILES [H+]
Reaction SMILES (left to right): *P(=O)([O-])OC[C@H]1O[C@@H](N2C=NC3=C(N)N=CN=C32)[C@H](O)[C@@H]1OC(=O)[C@H](C)[NH3+].CC(=O)SCCNC(=O)CCNC(=O)[C@H](O)C(C)(C)COP(=O)([O-])OP(=O)([O-])OC[C@H]1O[C@@H](N2C=NC3=C2N=CN=C3N)[C@H](O)[C@@H]1OP(=O)([O-])[O-]>>*P(=O)([O-])OC[C@H]1O[C@@H](N2C=NC3=C(N)N=CN=C32)[C@H](O)[C@@H]1OC(=O)[C@H](C)NC(C)=O.CC(C)(COP(=O)([O-])OP(=O)([O-])OC[C@H]1O[C@@H](N2C=NC3=C2N=CN=C3N)[C@H](O)[C@@H]1OP(=O)([O-])[O-])[C@@H](O)C(=O)NCCC(=O)NCCS.[H+]
Status: approved, chemically balanced.
Specific form of: L-alpha-aminoacyl-tRNA + acetyl-CoA = N-acetyl-L-alpha-aminoacyl-tRNA + CoA + H(+) (RHEA:82059)

Literature: PMID:29777131
